Caption: Proposed biosynthetic pathway of mycosporine-like amino acids (MAA) []. Absorption maximum is shown in round brackets.
Paper: Multiple Roles of Photosynthetic and Sunscreen Pigments in Cyanobacteria Focusing on the Oxidative Stress. Naoki Wada, et al. Metabolites. 2013 Jun;3(2):463-483. PMC3901267, F2
Pathway figure: Proposed biosynthetic pathway of mycosporine-like amino acids (MAA)
